Regulon: PaaR regulon
Organism: Ralstonia eutropha H16
Source: RegPrecise 3
Regulator type: Transcription factor
Regulation mode: repressor
Size: 11 genes in 3 operons
Method: comparative genomics reconstruction; positions are relative to the first gene's start codon
Biological process: Phenylacetic acid degradation
Effector: Phenylacetyl-CoA
Regulator family: TetR
Regulator locus tag: H16_A3526
Regulog: PaaR - Ralstonia

Regulated operons:
Operon paaG
  Site: ATTAACCGACCGATCGGTTGGC at -72 (score 6.2)
  paaG (H16_A0142): Enoyl-CoA hydratase (EC 4.2.1.17)
Operon paaF-paaY-paaK
  Site: GCCGACCGACTGGTCGGTTTAT at -90 (score 5.7)
  paaF (H16_A3311): Enoyl-CoA hydratase (EC 4.2.1.17)
  paaY (H16_A3312): thioesterase superfamily protein
  paaK (H16_A3313): Phenylacetate-coenzyme A ligase (EC 6.2.1.30)
Operon paaA-paaB-paaC-paaD-paaE-paaW-paaR
  Site: ATTGACCGACCGGTCGGCATAT at -79 (score 5.7)
  paaA (H16_A3520): Phenylacetate-CoA oxygenase, PaaA subunit
  paaB (H16_A3521): Phenylacetate-CoA oxygenase, PaaB subunit
  paaC (H16_A3522): Phenylacetate-CoA oxygenase, PaaC subunit
  paaD (H16_A3523): Phenylacetate-CoA oxygenase, PaaD subunit
  paaE (H16_A3524): Probable phenylacetic acid degradation NADH oxidoreductase paaE (EC 1.-.-.-)
  paaW (H16_A3525): Protein of unknown function DUF3658/DUF1835
  paaR (H16_A3526): Transcriptional regulator of phenylacetic acid degradation, TetR family
